Cxcl10: innate immunity interactions
Curated in InnateDB. Organism: Mus musculus.

- Complex of 4 interactors (physical association; Cxcl10 dna). electrophoretic mobility supershift assay, peritoneal macrophage, PMID 11310846; chromatin immunoprecipitation assay, fibroblast, embryonic fibroblast cell line, PMID 24413774
- Complex of 4 interactors (physical association; Irf9 dna, Cxcl10 dna). electrophoretic mobility supershift assay, peritoneal macrophage, PMID 11310846; chromatin immunoprecipitation assay, fibroblast, embryonic fibroblast cell line, PMID 24413774
- Cxcl10 interacts with Ncor1 (physical association; Cxcl10 dna). chromatin immunoprecipitation assays, macrophage, PMID 19299558
- Cxcr3 interacts with Cxcl10 (physical association). competition binding, pre-B cell, PMID 10556837
- Irf1 interacts with Cxcl10 (physical association; Cxcl10 dna). chromatin immunoprecipitation assay, macrophage, bone marrow, PMID 26938778
- Jun interacts with Cxcl10 (physical association; Cxcl10 dna). chromatin immunoprecipitation assays, macrophage, PMID 19299558
- Polr2a interacts with Cxcl10 (physical association; Cxcl10 dna). chromatin immunoprecipitation assay, macrophage, bone marrow, PMID 26179904
- Rela interacts with Cxcl10 (physical association; Cxcl10 dna). chromatin immunoprecipitation assay, macrophage, bone marrow, PMID 23932714
- Rela physically interacts with Cxcl10 (physical interaction; Cxcl10 dna). chromatin immunoprecipitation assays, embryonic fibroblast cell line, PMID 15226358
- Stat1 interacts with Cxcl10 (physical association; Cxcl10 dna). unspecified method, PMID 8454640; electrophoretic mobility supershift assay, microglial cell, cerebral cortex, PMID 12754213; chromatin immunoprecipitation assay, fibroblast, embryonic fibroblast cell line, PMID 24413774
- Whsc1l1 interacts with Cxcl10 (transcriptional regulation; Cxcl10 dna). chromatin immunoprecipitation array, CD4-positive helper T cell, PMID 19710469